Organism: Arabidopsis thaliana
Source: AraCyc PMN 17

Reaction steps:
1. L-tryptophan + H+ => tryptamine + CO2 (EC 4.1.1.28, 4.1.1.105)
   no enzyme is linked to this step in the database
2. tryptamine + H2O + dioxygen => ammonium + (indol-3-yl)acetaldehyde + hydrogen peroxide (EC 1.4.3.4)
   no enzyme is linked to this step in the database
3. (indol-3-yl)acetaldehyde + dioxygen + H2O => H+ + (indol-3-yl)acetate + hydrogen peroxide (EC 1.2.3.7)
   enzyme: (indol-3-yl)acetaldehyde:oxygen oxidoreductase, encoded by AAO3 (AT2G27150.1)
   enzyme: AT1G04580.1, encoded by AAO4 (AT1G04580); evidence: PMID 19297586. Note: A protein was purified by serial chromatography from seeds and leaves of Arabidopsis thaliana. The protein was shown to have benzaldehyde oxidase activity. This enzyme was recombinantly expressed in E.coli and increased 3 folds the levels of BO activity in the crude bacterial extracts [PMID 19297586].
   enzyme: indole-3-acetaldehyde oxidase, encoded by AO1 (AT5G20960.1); inhibited by potassium cyanide. Note: AO1 homodimer corresponds to AO alpha.
   enzyme: indole-3-acetaldehyde oxidase, encoded by AT1G02590, AT1G50780

Genes (7): AAO3, AO4, AO1, AT1G02590, AT1G50780, AAO2, DME

The pathway described above is: L-tryptophan degradation VI (via tryptamine)

Identifier: PWY-3181
Pathway class: Alkaloid Biosynthesis; Nitrogen-Containing Secondary Compound Biosynthesis; L-tryptophan Degradation
Linked pathways: tryptamine -> tryptamine + secologanin => 3-α(S)-strictosidine + H2O
References: PMID 4036551, 8098507, 12228625, 8868227, 14423022, 4960870

Summary:
Supporting evidence for this pathway in Arabidopsis thaliana col: Enzyme(s) that catalyzes one or more of the key reactions in this pathway were predicted in Arabidopsis thaliana col. Summary from MetaCyc: Tryptamine is an important molecule in eukaryotes. In mammals, tryptamine is an endogenous neuroactive metabolite of L-tryptophan, with behavioral, physiological and pharmacological effects [PMID 8098507]. In plants, tryptamine is a merging point of primary and secondary metabolism. Tryptamine, which is derived from tryptophan by the action of EC 4.1.1.105, provides the indole unit of monoterpenoid-indole and derived alkaloids, many of which are psychoactive [PMID 8868227, 9490777]. Tryptophan decarboxylase has been cloned from Catharanthus roseus and overexpressed in Nicotiana tabacum, resulting in high tryptamine levels and resistance to whitefly [PMID 12228625]. The pathway from L-tryptophan to (indol-3-yl)acetate via tryptamine is widely spread in plants and fungi [PMID 8868227], but little information is available about tryptamine in bacterial metabolism. Mitoma and Udenfriend [PMID 14423022] demonstrated that strains of Enterococcus faecalis possess tryptophan decarboxylase activity, transforming tryptophan to tryptamine. However, since their enzyme preparation also had tyrosine and phenylalanine decarboxylase activity, and taking into account the very high Km that enzyme had for tryptophan (13 mM), they were not sure whether tryptophan decarboxylation in that organism was a result of a distinct enzyme or a secondary activity of EC 4.1.1.28. Perley and Stowe [PMID 4960870] demonstrated production of tryptamine from tryptophan in Bacillus cereus strain KVT. The enzyme required pyridoxal phosphate as a cofactor, and had an optimum pH of 8.0. Buki et al [PMID 4036551] isolated and partially purified a tryptophan decarboxylase from another Bacillus strain. Nakazawa et al detected an aromatic L-amino acid decarboxylase in several bacterial species that was highly active against tryptophan, forming tryptamine [PMID 4441405]. The highest activity was detected in several Micrococcus species. The decarboxylase was produced constitutively, but was repressed by high concentrations of tryptamine. It has been suggested that the soil bacterium Azospirillum brasilense, which lives in association with the roots of grasses and cereals, possesses a pathway for the production of IAA from tryptophan via tryptamine [PMID 11129057]. The organism was able to convert tryptamine, which was added to the growth medium, to IAA, but no enzyme has been identified.
